A compound

## Properties
* Formula: C9H13NO9
* Exact mass: 279.0590
* Mol weight: 279.20

## Pathways
* Biosynthesis of various siderophores (map00975)
* Metabolic pathways (map01100)
* Biosynthesis of secondary metabolites (map01110)

## Modules
* Achromobactin biosynthesis, serine + citrate => achromobactin (M01058)
* Vibrioferrin biosynthesis, serine + citrate => vibrioferrin (M01059)

This compound is O-Citrylserine.
KEGG compound C23083
Also called: O-Citryl-L-serine

## Cross-references
* PubChem: 520621125
